UMP biosynthesis via de novo pathway in Alkalilimnicola ehrlichii (strain ATCC BAA-1101 / DSM 17681 / MLHE-1)

Class: Pyrimidine metabolism

Sub-pathway: (S)-dihydroorotate from bicarbonate
Step 2 of 3: Aspartate carbamoyltransferase catalytic subunit, gene pyrB (Mlg_0346), UniProt Q0ABT6, EC 2.1.3.2
  carbamoyl phosphate + L-aspartate = N-carbamoyl-L-aspartate + phosphate + H(+) [RHEA:20013]
  Function: Catalyzes the condensation of carbamoyl phosphate and aspartate to form carbamoyl aspartate and inorganic phosphate, the committed step in the de novo pyrimidine nucleotide biosynthesis pathway.
  Evidence for the pathway: by sequence model
Step 3 of 3: Dihydroorotase, gene pyrC (Mlg_0597), UniProt Q0AB36, EC 3.5.2.3
  (S)-dihydroorotate + H2O = N-carbamoyl-L-aspartate + H(+) [RHEA:24296]
  Cofactors: Zn(2+)
  Evidence for the pathway: by sequence model

Sub-pathway: orotate from (S)-dihydroorotate (quinone route)
Step 1 of 1: Dihydroorotate dehydrogenase (quinone), gene pyrD (Mlg_1463), UniProt Q0A8M5, EC 1.3.5.2
  (S)-dihydroorotate + a quinone = orotate + a quinol [RHEA:30187]
  Cofactors: FMN
  Location: Cell membrane; Peripheral membrane protein
  Function: Catalyzes the conversion of dihydroorotate to orotate with quinone as electron acceptor.
  Evidence for the pathway: by sequence model

Sub-pathway: UMP from orotate
Step 2 of 2: Orotidine 5'-phosphate decarboxylase, gene pyrF (Mlg_0935), UniProt Q0AA48, EC 4.1.1.23
  orotidine 5'-phosphate + H(+) = UMP + CO2 [RHEA:11596]
  Function: Catalyzes the decarboxylation of orotidine 5'-monophosphate (OMP) to uridine 5'-monophosphate (UMP).
  Evidence for the pathway: by sequence model
